Compound: D-2-Aminobutyrate
KEGG compound C02261
Also called: D-2-Aminobutyric acid; D-2-Aminobutanoic acid; (R)-2-Aminobutanoic acid

## Properties
- Formula: C4H9NO2
- Exact mass: 103.0633
- Mol weight: 103.12

## Classification
- Lipids > FA  Fatty acyls > FA01 Fatty Acids and Conjugates > FA0110 Amino fatty acids

## Cross-references
- CAS: 2623-91-8
- PubChem: 5323
- ChEBI: 28797
- LIPIDMAPS: LMFA01100043
- PDB-CCD: DBB[PDBj]
- NIKKAJI: J1.815E
